MNXR174212: cytidine diphosphoglyceride-inositol phosphatidyltransferase

Reaction: CMP (MNXM1103302) + L-1-phosphatidyl-inositols (MNXM1105988) + H(+) (MNXM1) = myo-inositol (MNXM1105941) + CDPDIACYLGLYCEROL (MNXM732257)
Mass and charge balanced.
EC numbers: 2.7.8.11 (CDP-diacylglycerol--inositol 3-phosphatidyltransferase)

The same reaction in each source database:
- ModelSEED rxn17715 (cytidine diphosphoglyceride-inositol phosphatidyltransferase; 2.7.8.11-RXN.c; CDP-DG:inositol transferase; CDP-diacylglycerol-inositol 3-phosphatidyltransferase; CDP-diacylglycerol-inositol phosphatidyltransferase; CDP-diacylglycerol:myo-inositol 3-phosphatidyltransferase; CDP-diacylglycerol:myo-inositol-3-phosphatidyltransferase; CDP-diglyceride-inositol phosphatidyltransferase; CDP-diglyceride-inositol transferase; CDP-diglyceride:inositol transferase; cytidine 5'-diphospho-1,2-diacyl-sn-glycerol:myo-inositol 3-phosphatidyltransferase; cytidine diphosphodiglyceride-inositol phosphatidyltransferase; cytidine diphosphoglyceride-inositol transferase; phosphatidylinositol synthase): L-Inositol + CDPDIACYLGLYCEROL = CMP + H+ + L-1-phosphatidyl-inositols
- ModelSEED rxn17716 (cytidine diphosphoglyceride-inositol phosphatidyltransferase; 2.7.8.11-RXN.g; CDP-DG:inositol transferase; CDP-diacylglycerol-inositol 3-phosphatidyltransferase; CDP-diacylglycerol-inositol phosphatidyltransferase; CDP-diacylglycerol:myo-inositol 3-phosphatidyltransferase; CDP-diacylglycerol:myo-inositol-3-phosphatidyltransferase; CDP-diglyceride-inositol phosphatidyltransferase; CDP-diglyceride-inositol transferase; CDP-diglyceride:inositol transferase; cytidine 5'-diphospho-1,2-diacyl-sn-glycerol:myo-inositol 3-phosphatidyltransferase; cytidine diphosphodiglyceride-inositol phosphatidyltransferase; cytidine diphosphoglyceride-inositol transferase; phosphatidylinositol synthase): L-Inositol + CDPDIACYLGLYCEROL = CMP + H+ + L-1-phosphatidyl-inositols
- ModelSEED rxn17717 (cytidine diphosphoglyceride-inositol phosphatidyltransferase; 2.7.8.11-RXN.r; CDP-DG:inositol transferase; CDP-diacylglycerol-inositol 3-phosphatidyltransferase; CDP-diacylglycerol-inositol phosphatidyltransferase; CDP-diacylglycerol:myo-inositol 3-phosphatidyltransferase; CDP-diacylglycerol:myo-inositol-3-phosphatidyltransferase; CDP-diglyceride-inositol phosphatidyltransferase; CDP-diglyceride-inositol transferase; CDP-diglyceride:inositol transferase; cytidine 5'-diphospho-1,2-diacyl-sn-glycerol:myo-inositol 3-phosphatidyltransferase; cytidine diphosphodiglyceride-inositol phosphatidyltransferase; cytidine diphosphoglyceride-inositol transferase; phosphatidylinositol synthase): L-Inositol + CDPDIACYLGLYCEROL = CMP + H+ + L-1-phosphatidyl-inositols
- ModelSEED rxn37949 (2.7.8.11-RXN.e; CDP-DG:inositol transferase; CDP-diacylglycerol-inositol 3-phosphatidyltransferase; CDP-diacylglycerol-inositol phosphatidyltransferase; CDP-diacylglycerol:myo-inositol 3-phosphatidyltransferase; CDP-diacylglycerol:myo-inositol-3-phosphatidyltransferase; CDP-diglyceride-inositol phosphatidyltransferase; CDP-diglyceride-inositol transferase; CDP-diglyceride:inositol transferase; cytidine 5'-diphospho-1,2-diacyl-sn-glycerol:myo-inositol 3-phosphatidyltransferase; cytidine diphosphodiglyceride-inositol phosphatidyltransferase; cytidine diphosphoglyceride-inositol phosphatidyltransferase; cytidine diphosphoglyceride-inositol transferase; phosphatidylinositol synthase): L-Inositol + CDPDIACYLGLYCEROL = CMP + H+ + L-1-phosphatidyl-inositols
